MNXR161951: Phospholipid: diacylglycerol acyltransferase (16:0/20:5(5Z,8Z,11Z,14Z,17Z)/18:2(9Z,12Z))

Reaction: 1,2-Diacyl-sn-glycerol(16:0/20:5(5Z,8Z,11Z,14Z,17Z)) (MNXM1091517) + Phosphatidylcholine(18:0/18:2(9Z,12Z)) (MNXM1093752) = 1-18:0-2-lysophosphatidylcholine (MNXM1091651) + Triacylglycerol (16:0/20:5(5Z,8Z,11Z,14Z,17Z)/18:2(9Z,12Z)) (MNXM1094181)
Not balanced or not checked.
Compounds:
- 1,2-Diacyl-sn-glycerol(16:0/20:5(5Z,8Z,11Z,14Z,17Z)) (MNXM1091517; biggM:12dgr160205n3)
- Phosphatidylcholine(18:0/18:2(9Z,12Z)) (MNXM1093752; biggM:pc180182n6)
- 1-18:0-2-lysophosphatidylcholine (MNXM1091651; biggM:1agpc180)
- Triacylglycerol (16:0/20:5(5Z,8Z,11Z,14Z,17Z)/18:2(9Z,12Z)) (MNXM1094181; biggM:tag160205n3182n6)

The same reaction in each source database:
- BiGG PLDAGAT_PALM_EPA_LNA_PC_4_c (Phospholipid: diacylglycerol acyltransferase (16:0/20:5(5Z,8Z,11Z,14Z,17Z)/18:2(9Z,12Z))): 1-18:0-2-lysophosphatidylcholine + Triacylglycerol (16:0/20:5(5Z,8Z,11Z,14Z,17Z)/18:2(9Z,12Z)) = 1,2-Diacyl-sn-glycerol(16:0/20:5(5Z,8Z,11Z,14Z,17Z)) + Phosphatidylcholine(18:0/18:2(9Z,12Z))
